Pathway: L-lysine biosynthesis via DAP pathway
Organism: Geotalea daltonii (strain DSM 22248 / JCM 15807 / FRC-32) (Geobacter daltonii)

Class: Amino-acid biosynthesis

Sub-pathway: (S)-tetrahydrodipicolinate from L-aspartate
Step 3 of 4: 4-hydroxy-tetrahydrodipicolinate synthase, gene dapA (Geob_1130), UniProt B9M380, EC 4.3.3.7
  L-aspartate 4-semialdehyde + pyruvate = (2S,4S)-4-hydroxy-2,3,4,5-tetrahydrodipicolinate + H2O + H(+) [RHEA:34171]
  Location: Cytoplasm
  Evidence for the pathway: by sequence model
Step 4 of 4: 4-hydroxy-tetrahydrodipicolinate reductase, gene dapB (Geob_1131), UniProt B9M381, EC 1.17.1.8
  (S)-2,3,4,5-tetrahydrodipicolinate + NAD(+) + H2O = (2S,4S)-4-hydroxy-2,3,4,5-tetrahydrodipicolinate + NADH + H(+) [RHEA:35323]
  (S)-2,3,4,5-tetrahydrodipicolinate + NADP(+) + H2O = (2S,4S)-4-hydroxy-2,3,4,5-tetrahydrodipicolinate + NADPH + H(+) [RHEA:35331]
  Location: Cytoplasm
  Function: Catalyzes the conversion of 4-hydroxy-tetrahydrodipicolinate (HTPA) to tetrahydrodipicolinate.
  Evidence for the pathway: by sequence model

Sub-pathway: LL-2,6-diaminopimelate from (S)-tetrahydrodipicolinate (aminotransferase route)
Step 1 of 1: LL-diaminopimelate aminotransferase, gene dapL (Geob_1134), UniProt B9M384, EC 2.6.1.83
  (2S,6S)-2,6-diaminopimelate + 2-oxoglutarate = (S)-2,3,4,5-tetrahydrodipicolinate + L-glutamate + H2O + H(+) [RHEA:23988]
  Cofactors: pyridoxal 5'-phosphate
  Function: Involved in the synthesis of meso-diaminopimelate (m-DAP or DL-DAP), required for both lysine and peptidoglycan biosynthesis. Catalyzes the direct conversion of tetrahydrodipicolinate to LL-diaminopimelate.
  Evidence for the pathway: by sequence model
